Curated chemical-gene interactions, Comparative Toxicogenomics Database (part 5 of 5)
Organism: Danio rerio

- octanoic acid inhibits the reaction [the compound results in decreased expression of MYOM1B protein] (PMID 35218269)
- octanoic acid inhibits the reaction [the compound results in decreased expression of MYOZ1B protein] (PMID 35218269)
- octanoic acid inhibits the reaction [the compound results in decreased expression of MYOZ2A protein] (PMID 35218269)
- octanoic acid inhibits the reaction [the compound results in decreased expression of MYOZ2B protein] (PMID 35218269)
- octanoic acid inhibits the reaction [the compound results in decreased expression of NDRG3B protein] (PMID 35218269)
- octanoic acid inhibits the reaction [the compound results in increased expression of NDUFA10 protein] (PMID 35218269)
- octanoic acid inhibits the reaction [the compound results in increased expression of NDUFA12 protein] (PMID 35218269)
- octanoic acid inhibits the reaction [the compound results in increased expression of NDUFA13 protein] (PMID 35218269)
- octanoic acid inhibits the reaction [the compound results in increased expression of NDUFA2 protein] (PMID 35218269)
- octanoic acid inhibits the reaction [the compound results in increased expression of NDUFA6 protein] (PMID 35218269)
- octanoic acid inhibits the reaction [the compound results in increased expression of NDUFA9A protein] (PMID 35218269)
- octanoic acid inhibits the reaction [the compound results in increased expression of NDUFB10 protein] (PMID 35218269)
- octanoic acid inhibits the reaction [the compound results in increased expression of NDUFS1 protein] (PMID 35218269)
- octanoic acid inhibits the reaction [the compound results in increased expression of NDUFV1 protein] (PMID 35218269)
- octanoic acid inhibits the reaction [the compound results in increased expression of NDUFV2 protein] (PMID 35218269)
- octanoic acid inhibits the reaction [the compound results in decreased expression of NEB protein] (PMID 35218269)
- octanoic acid inhibits the reaction [the compound results in decreased expression of NEFLA protein] (PMID 35218269)
- octanoic acid inhibits the reaction [the compound results in decreased expression of NEFLB protein] (PMID 35218269)
- octanoic acid inhibits the reaction [the compound results in decreased expression of NEFMA protein] (PMID 35218269)
- octanoic acid inhibits the reaction [the compound results in decreased expression of NID1A protein] (PMID 35218269)
- octanoic acid inhibits the reaction [the compound results in increased expression of NME2B.1 protein] (PMID 35218269)
- octanoic acid inhibits the reaction [the compound results in increased expression of NOLC1 protein] (PMID 35218269)
- octanoic acid inhibits the reaction [the compound results in increased expression of NPM1A protein] (PMID 35218269)
- octanoic acid inhibits the reaction [the compound results in decreased expression of NSFA protein] (PMID 35218269)
- octanoic acid inhibits the reaction [the compound results in increased expression of NSFA protein] (PMID 35218269)
- octanoic acid inhibits the reaction [the compound results in decreased expression of OAT protein] (PMID 35218269)
- octanoic acid inhibits the reaction [the compound results in decreased expression of OGNB protein] (PMID 35218269)
- octanoic acid inhibits the reaction [the compound results in increased expression of PABPC1L protein] (PMID 35218269)
- Acetic Acid promotes the reaction [the compound results in increased expression of PARK7 mRNA] (PMID 37683694)
- octanoic acid inhibits the reaction [the compound results in increased expression of PCBP2 protein] (PMID 35218269)
- octanoic acid inhibits the reaction [the compound results in increased expression of PDCD4A protein] (PMID 35218269)
- octanoic acid inhibits the reaction [the compound results in increased expression of PDIA2 protein] (PMID 35218269)
- octanoic acid inhibits the reaction [the compound results in decreased expression of PDLIM5A protein] (PMID 35218269)
- the compound inhibits the reaction [Acetic Acid results in increased expression of PDYN mRNA] (PMID 37683694)
- Acetic Acid promotes the reaction [the compound results in decreased expression of PENKA mRNA] (PMID 37683694)
- the compound inhibits the reaction [Acetic Acid results in increased expression of PENKA mRNA] (PMID 37683694)
- octanoic acid inhibits the reaction [the compound results in increased expression of PHEX protein] (PMID 35218269)
- PINK1 protein affects the susceptibility to the compound (PMID 28366621)
- the compound promotes the reaction [Acetic Acid results in increased expression of PINK1 mRNA] (PMID 37683694)
- octanoic acid inhibits the reaction [the compound results in increased expression of PON3.1 protein] (PMID 35218269)
- octanoic acid inhibits the reaction [the compound results in increased expression of PORB protein] (PMID 35218269)
- octanoic acid inhibits the reaction [the compound results in increased expression of PPIB protein] (PMID 35218269)
- octanoic acid inhibits the reaction [the compound results in increased expression of PRDX4 protein] (PMID 35218269)
- Acetic Acid promotes the reaction [the compound results in decreased expression of PRKN mRNA] (PMID 37683694)
- octanoic acid inhibits the reaction [the compound results in decreased expression of PRPH protein] (PMID 35218269)
- octanoic acid inhibits the reaction [the compound results in increased expression of PRPS1A protein] (PMID 35218269)
- octanoic acid inhibits the reaction [the compound results in increased expression of PRSS1 protein] (PMID 35218269)
- octanoic acid inhibits the reaction [the compound results in increased expression of PRSS59.1 protein] (PMID 35218269)
- octanoic acid inhibits the reaction [the compound results in increased expression of PSMD8 protein] (PMID 35218269)
- Acetic Acid promotes the reaction [the compound results in decreased expression of PTGS1 mRNA] (PMID 37683694)
- the compound inhibits the reaction [Acetic Acid results in increased expression of PTGS1 mRNA] (PMID 37683694)
- octanoic acid inhibits the reaction [the compound results in decreased expression of PVALB4 protein] (PMID 35218269)
- octanoic acid inhibits the reaction [the compound results in decreased expression of RAB41 protein] (PMID 35218269)
- octanoic acid inhibits the reaction [the compound results in increased expression of RBP2A protein] (PMID 35218269)
- octanoic acid inhibits the reaction [the compound results in increased expression of RBP4 protein] (PMID 35218269)
- octanoic acid inhibits the reaction [the compound results in increased expression of RCN3 protein] (PMID 35218269)
- octanoic acid inhibits the reaction [the compound results in increased expression of RETSAT protein] (PMID 35218269)
- octanoic acid inhibits the reaction [the compound results in decreased expression of RPE65A protein] (PMID 35218269)
- octanoic acid inhibits the reaction [the compound results in increased expression of RPL10A protein] (PMID 35218269)
- octanoic acid inhibits the reaction [the compound results in increased expression of RPL11 protein] (PMID 35218269)
- octanoic acid inhibits the reaction [the compound results in increased expression of RPL13A protein] (PMID 35218269)
- octanoic acid inhibits the reaction [the compound results in increased expression of RPL15 protein] (PMID 35218269)
- octanoic acid inhibits the reaction [the compound results in increased expression of RPL18A protein] (PMID 35218269)
- octanoic acid inhibits the reaction [the compound results in increased expression of RPL19 protein] (PMID 35218269)
- octanoic acid inhibits the reaction [the compound results in increased expression of RPL27 protein] (PMID 35218269)
- octanoic acid inhibits the reaction [the compound results in increased expression of RPL7 protein] (PMID 35218269)
- octanoic acid inhibits the reaction [the compound results in increased expression of RPLP2B protein] (PMID 35218269)
- octanoic acid inhibits the reaction [the compound results in increased expression of RPN1 protein] (PMID 35218269)
- octanoic acid inhibits the reaction [the compound results in increased expression of RPS15A protein] (PMID 35218269)
- octanoic acid inhibits the reaction [the compound results in increased expression of RPS16 protein] (PMID 35218269)
- octanoic acid inhibits the reaction [the compound results in increased expression of RTCB protein] (PMID 35218269)
- octanoic acid inhibits the reaction [the compound results in decreased expression of SAGB protein] (PMID 35218269)
- the compound inhibits the reaction [Acetic Acid results in increased expression of SCN8AA mRNA] (PMID 37683694)
- octanoic acid inhibits the reaction [the compound results in decreased expression of SERPINA1 protein] (PMID 35218269)
- octanoic acid inhibits the reaction [the compound results in decreased expression of SERPINA7 protein] (PMID 35218269)
- octanoic acid inhibits the reaction [the compound results in increased expression of SHMT1 protein] (PMID 35218269)
- octanoic acid inhibits the reaction [the compound results in decreased expression of SLC3A2A protein] (PMID 35218269)
- octanoic acid inhibits the reaction [the compound results in decreased expression of SMPX protein] (PMID 35218269)
- octanoic acid inhibits the reaction [the compound results in increased expression of SMX5 protein] (PMID 35218269)
- octanoic acid inhibits the reaction [the compound results in decreased expression of SNAP91B protein] (PMID 35218269)
- octanoic acid inhibits the reaction [the compound results in decreased expression of SNAPC4 protein] (PMID 35218269)
- octanoic acid inhibits the reaction [the compound results in increased expression of SNRNP70 protein] (PMID 35218269)
- octanoic acid inhibits the reaction [the compound results in decreased expression of SUCLA2 protein] (PMID 35218269)
- octanoic acid inhibits the reaction [the compound results in increased expression of SULT3ST1 protein] (PMID 35218269)
- octanoic acid inhibits the reaction [the compound results in decreased expression of SYN1 protein] (PMID 35218269)
- octanoic acid inhibits the reaction [the compound results in decreased expression of SYPA protein] (PMID 35218269)
- octanoic acid inhibits the reaction [the compound results in increased expression of TFR1A protein] (PMID 35218269)
- octanoic acid inhibits the reaction [the compound results in increased expression of TFR1B protein] (PMID 35218269)
- octanoic acid inhibits the reaction [the compound results in decreased expression of TG protein] (PMID 35218269)
- [Acetic Acid co-treated with the compound] results in decreased expression of TH protein (PMID 37683694)
- Acetic Acid promotes the reaction [the compound results in decreased expression of TH mRNA] (PMID 37683694)
- octanoic acid inhibits the reaction [the compound results in decreased expression of TLN2A protein] (PMID 35218269)
- octanoic acid inhibits the reaction [the compound results in decreased expression of TNN protein] (PMID 35218269)
- octanoic acid inhibits the reaction [the compound results in decreased expression of TNNC1A protein] (PMID 35218269)
- octanoic acid inhibits the reaction [the compound results in decreased expression of TNNI2B.1 protein] (PMID 35218269)
- octanoic acid inhibits the reaction [the compound results in decreased expression of TPM4B protein] (PMID 35218269)
- octanoic acid inhibits the reaction [the compound results in decreased expression of TPMA protein] (PMID 35218269)
- octanoic acid inhibits the reaction [the compound results in decreased expression of TPPP3 protein] (PMID 35218269)
- Acetic Acid promotes the reaction [the compound results in increased expression of TRPA1A mRNA] (PMID 37683694)
- octanoic acid inhibits the reaction [the compound results in decreased expression of TUBA2 protein] (PMID 35218269)
- octanoic acid inhibits the reaction [the compound results in increased expression of TUBA4L protein] (PMID 35218269)
- octanoic acid inhibits the reaction [the compound results in decreased expression of TUBB5 protein] (PMID 35218269)
- octanoic acid inhibits the reaction [the compound results in decreased expression of TXNDC17 protein] (PMID 35218269)
- octanoic acid inhibits the reaction [the compound results in increased expression of UCHL1 protein] (PMID 35218269)
- octanoic acid inhibits the reaction [the compound results in increased expression of UGT1AB protein] (PMID 35218269)
- octanoic acid inhibits the reaction [the compound results in increased expression of UOX protein] (PMID 35218269)
- octanoic acid inhibits the reaction [the compound results in decreased expression of UQCRFS1 protein] (PMID 35218269)
- octanoic acid inhibits the reaction [the compound results in decreased expression of UQCRH protein] (PMID 35218269)
- octanoic acid inhibits the reaction [the compound results in decreased expression of VSNL1A protein] (PMID 35218269)
- octanoic acid inhibits the reaction [the compound results in increased expression of VTG3 protein] (PMID 35218269)
- octanoic acid inhibits the reaction [the compound results in increased expression of VTG4 protein] (PMID 35218269)
- octanoic acid inhibits the reaction [the compound results in increased expression of VTG7 protein] (PMID 35218269)
- octanoic acid inhibits the reaction [the compound results in decreased expression of VWA1 protein] (PMID 35218269)
- octanoic acid inhibits the reaction [the compound results in decreased expression of WDR7 protein] (PMID 35218269)
- octanoic acid inhibits the reaction [the compound results in increased expression of YBX1 protein] (PMID 35218269)
- octanoic acid inhibits the reaction [the compound results in increased expression of ZP2.1 protein] (PMID 35218269)
- octanoic acid inhibits the reaction [the compound results in increased expression of ZP2L1 protein] (PMID 35218269)
- octanoic acid inhibits the reaction [the compound results in increased expression of ZP3.2 protein] (PMID 35218269)
- octanoic acid inhibits the reaction [the compound results in increased expression of ZP3B protein] (PMID 35218269)
- octanoic acid inhibits the reaction [the compound results in increased expression of ZP3E protein] (PMID 35218269)
- octanoic acid inhibits the reaction [the compound results in increased expression of ZPAX1 protein] (PMID 35218269)
- octanoic acid inhibits the reaction [the compound results in increased expression of ZPAX4 protein] (PMID 35218269)

Effects on cell and tissue processes:
- bafilomycin A inhibits the reaction [Trifluoperazine inhibits the reaction [[PINK1 protein affects the susceptibility to the compound] which affects aerobic respiration]], in Embryo, Nonmammalian, Mitochondria (PMID 28366621)
- [PINK1 protein affects the susceptibility to the compound] which affects aerobic respiration, in Embryo, Nonmammalian, Mitochondria (PMID 28366621)
- Trifluoperazine inhibits the reaction [[PINK1 protein affects the susceptibility to the compound] which affects aerobic respiration], in Embryo, Nonmammalian, Mitochondria (PMID 28366621)
- the compound results in increased apoptotic process, in Embryo, Nonmammalian (PMID 22560901)
- [PINK1 protein affects the susceptibility to the compound] which affects ATP biosynthetic process, in Embryo, Nonmammalian, Mitochondria (PMID 28366621)
- Trifluoperazine inhibits the reaction [[PINK1 protein affects the susceptibility to the compound] which affects ATP biosynthetic process], in Embryo, Nonmammalian, Mitochondria (PMID 28366621)
- the compound results in decreased behavioral response to acetic acid induced pain, in Body Regions (PMID 37683694)
- Acetic Acid promotes the reaction [the compound results in increased behavioral response to pain], in Body Regions (PMID 37683694)
- the compound inhibits the reaction [Acetic Acid results in increased behavioral response to pain], in Body Regions (PMID 37683694)
- the compound results in increased behavioral response to pain, in Body Regions (PMID 37683694)
- bafilomycin A inhibits the reaction [Trifluoperazine inhibits the reaction [[PINK1 protein affects the susceptibility to the compound] which affects cell proliferation in midbrain]], in Embryo, Nonmammalian, Dopaminergic Neurons (PMID 28366621)
- [PINK1 protein affects the susceptibility to the compound] which affects cell proliferation in midbrain, in Embryo, Nonmammalian, Dopaminergic Neurons (PMID 28366621)
- Trifluoperazine inhibits the reaction [[PINK1 protein affects the susceptibility to the compound] which affects cell proliferation in midbrain], in Embryo, Nonmammalian, Dopaminergic Neurons (PMID 28366621)
- Acetic Acid promotes the reaction [[the compound results in increased detection of oxidative stress] which results in increased abundance of Nitric Oxide], in Brain (PMID 37683694)
- the compound inhibits the reaction [[[Acetic Acid affects detection of oxidative stress] which results in decreased lipid oxidation] which results in decreased abundance of Malondialdehyde], in Brain (PMID 37683694)
- the compound inhibits the reaction [[Acetic Acid affects detection of oxidative stress] which results in increased abundance of Nitric Oxide], in Brain (PMID 37683694)
- the compound results in increased detection of oxidative stress, in Brain (PMID 37683694)
- [the compound results in increased detection of oxidative stress] which results in increased abundance of Nitric Oxide, in Brain (PMID 37683694)
- [the compound results in increased detection of oxidative stress] which results in increased lipid oxidation, in Brain (PMID 37683694)
- [[the compound results in increased detection of oxidative stress] which results in increased lipid oxidation] which results in increased abundance of Malondialdehyde, in Brain (PMID 37683694)
- Acetic Acid promotes the reaction [[the compound affects dopamine metabolic process] which results in decreased abundance of 3,4-Dihydroxyphenylacetic Acid], in Brain (PMID 37683694)
- the compound affects dopamine metabolic process, in Brain (PMID 27866991, 37683694)
- [the compound affects dopamine metabolic process] which results in decreased abundance of 3,4-Dihydroxyphenylacetic Acid, in Brain (PMID 37683694)
- [the compound affects dopamine metabolic process] which results in decreased abundance of Dopamine, in Brain (PMID 27866991, 37683694)
- the compound inhibits the reaction [[Acetic Acid affects dopamine metabolic process] which results in decreased abundance of Dopamine], in Brain (PMID 37683694)
- the compound inhibits the reaction [[Acetic Acid affects dopamine metabolic process] which results in increased abundance of 3,4-Dihydroxyphenylacetic Acid], in Brain (PMID 37683694)
- [the compound co-treated with Acetic Acid] results in decreased exploration behavior (PMID 37683694)
- the compound inhibits the reaction [Acetic Acid results in decreased glutathione transferase activity], in Brain (PMID 37683694)
- the compound results in increased glutathione transferase activity, in Brain (PMID 37683694)
- the compound affects heart development, in Heart (PMID 31905670)
- the compound affects larval locomotory behavior (PMID 31905670)
- [the compound affects larval locomotory behavior] which affects swimming behavior (PMID 31905670)
- Acetic Acid inhibits the reaction [[the compound results in increased lipid oxidation] which results in increased abundance of Malondialdehyde], in Brain (PMID 37683694)
- the compound results in increased lipid oxidation, in Brain (PMID 37683694)
- [the compound results in increased lipid oxidation] which results in increased abundance of Malondialdehyde, in Brain (PMID 37683694)
- ATG5 protein affects the reaction [Trifluoperazine inhibits the reaction [[[PINK1 protein affects the susceptibility to the compound] which affects thigmotaxis] which affects multicellular organismal movement]], in Embryo, Nonmammalian (PMID 28366621)
- bafilomycin A inhibits the reaction [Trifluoperazine inhibits the reaction [[[PINK1 protein affects the susceptibility to the compound] which affects thigmotaxis] which affects multicellular organismal movement]], in Embryo, Nonmammalian (PMID 28366621)
- [[PINK1 protein affects the susceptibility to the compound] which affects thigmotaxis] which affects multicellular organismal movement, in Embryo, Nonmammalian (PMID 28366621)
- Trifluoperazine inhibits the reaction [[[PINK1 protein affects the susceptibility to the compound] which affects thigmotaxis] which affects multicellular organismal movement], in Embryo, Nonmammalian (PMID 28366621)
- the compound results in decreased NADH dehydrogenase (ubiquinone) activity, in Embryo, Nonmammalian, Mitochondria (PMID 28366621)
- the compound results in increased neuron death, in Diencephalon, Dopaminergic Neurons (PMID 31905670)
- the compound affects norepinephrine metabolic process, in Brain (PMID 37683694)
- [the compound affects norepinephrine metabolic process] which results in decreased abundance of Norepinephrine, in Brain (PMID 37683694)
- the compound inhibits the reaction [[Acetic Acid affects norepinephrine metabolic process] which results in increased abundance of Norepinephrine], in Brain (PMID 37683694)
- the compound results in increased positive regulation of behavioral fear response (PMID 27866991)
- Acetylcysteine inhibits the reaction [[PINK1 protein affects the susceptibility to the compound] which affects reactive oxygen species biosynthetic process], in Embryo, Nonmammalian (PMID 28366621)
- [PINK1 protein affects the susceptibility to the compound] which affects reactive oxygen species biosynthetic process, in Embryo, Nonmammalian (PMID 28366621)
- Acetic Acid promotes the reaction [[the compound affects serotonin metabolic process] which results in increased abundance of Hydroxyindoleacetic Acid], in Brain (PMID 37683694)
- the compound affects serotonin metabolic process, in Brain (PMID 37683694)
- [the compound affects serotonin metabolic process] which results in increased abundance of Hydroxyindoleacetic Acid, in Brain (PMID 37683694)
- the compound inhibits the reaction [[Acetic Acid affects serotonin metabolic process] which results in increased abundance of Hydroxyindoleacetic Acid], in Brain (PMID 37683694)
- Acetic Acid inhibits the reaction [the compound results in decreased superoxide dismutase activity], in Brain (PMID 37683694)
- the compound results in decreased superoxide dismutase activity, in Brain (PMID 37683694)
- [the compound co-treated with Acetic Acid] results in decreased swimming behavior (PMID 37683694)
- the compound results in decreased swimming behavior (PMID 37683694)
- ATG5 protein affects the reaction [Trifluoperazine inhibits the reaction [[PINK1 protein affects the susceptibility to the compound] which affects thigmotaxis]], in Embryo, Nonmammalian (PMID 28366621)
- bafilomycin A inhibits the reaction [Trifluoperazine inhibits the reaction [[PINK1 protein affects the susceptibility to the compound] which affects thigmotaxis]], in Embryo, Nonmammalian (PMID 28366621)
- [PINK1 protein affects the susceptibility to the compound] which affects thigmotaxis, in Embryo, Nonmammalian (PMID 28366621)
- Trifluoperazine inhibits the reaction [[PINK1 protein affects the susceptibility to the compound] which affects thigmotaxis], in Embryo, Nonmammalian (PMID 28366621)

Compound: Rotenone (MeSH D012402)
